21-Fluoroprogesterone
KEGG compound C14488
Also called: 21-Fluoropregn-4-ene-3,20-dione

Properties:
Formula: C21H29FO2
Exact mass: 332.2152
Mol weight: 332.45

Cross-references:
CAS: 434-18-4
PubChem: 17395488
ChEBI: 34309
J-GLOBAL: J66.982B
